Reaction: Morphine + [Oxidized NADPH---hemoprotein reductase] + Formaldehyde + H2O <=> Codeine + [Reduced NADPH---hemoprotein reductase] + Oxygen
KEGG reaction R03697

## Equation
Morphine + [Oxidized NADPH---hemoprotein reductase] + Formaldehyde + H2O <=> Codeine + [Reduced NADPH---hemoprotein reductase] + Oxygen

## Compounds
* H2O (C00001, H2O)
* Oxygen (C00007, O2)
* Formaldehyde (C00067, CH2O)
* Morphine (C01516, C17H19NO3)
* [Reduced NADPH---hemoprotein reductase] (C03024)
* [Oxidized NADPH---hemoprotein reductase] (C03161)
* Codeine (C06174, C18H21NO3)

## Substrate-product pairs
* Morphine / Codeine (RC00392)
* Formaldehyde / Codeine (RC01533)

## Pathways
* Drug metabolism - cytochrome P450 (map00982)

## Enzymes
* unspecific monooxygenase (EC 1.14.14.1)

## Orthologs
* cytochrome P450 family 2 subfamily D6 (CYP2D6, K17712): human 107987478, CYP2D6, CYP2D7

## Comment
* CYP2D6:O-demethylation
